Bis(4-hydroxyphenyl)methanol
KEGG compound C18215

[Properties]
* Formula: C13H12O3
* Exact mass: 216.0786
* Mol weight: 216.23

[Reactions]
* Bis(4-hydroxyphenyl)methane <=> Bis(4-hydroxyphenyl)methanol (R09102, EC 1.14.-.-)
* Bis(4-hydroxyphenyl)methanol <=> 4,4'-Dihydroxybenzophenone (R09103, EC 1.1.-.-)

[Pathways]
* Bisphenol degradation (map00363)
* Microbial metabolism in diverse environments (map01120)

[Cross-references]
* PubChem: 103061397
* ChEBI: 81592
* NIKKAJI: J1.270.853J
